Ligand: compound 16 [PMID: 31498617]
Type: synthetic organic

Targets:
δ receptor [OPRD1] (binding; pKi 5.6; human; PMID 31498617)
MRGPRX1 [MRGPRX1] (agonist; pEC50 7.3; human; PMID 31498617)
κ receptor [OPRK1] (binding; pKi 4.9; human; PMID 31498617)
μ receptor [OPRM1] (binding; pKi 5.4; human; PMID 31498617)